N-methyl-3-(1-(4-(piperazin-1-yl)phenyl)-5-(4'-(trifluoromethyl)-(1,1'-biphenyl)-4-yl)-1H-pyrazol-3-yl)propanamide
Homo sapiens, Comparative Toxicogenomics Database, MeSH C562238

N-methyl-3-(1-(4-(piperazin-1-yl)phenyl)-5-(4'-(trifluoromethyl)-(1,1'-biphenyl)-4-yl)-1H-pyrazol-3-yl)propanamide results in decreased phosphorylation of protein:
- AKT1, GSK3B, MAPK1, MAPK3, MYL9, RPS6 (PMID 21823616)

N-methyl-3-(1-(4-(piperazin-1-yl)phenyl)-5-(4'-(trifluoromethyl)-(1,1'-biphenyl)-4-yl)-1H-pyrazol-3-yl)propanamide results in decreased expression of mRNA:
- EGFR, ERBB2, YBX1 (PMID 21823616)

N-methyl-3-(1-(4-(piperazin-1-yl)phenyl)-5-(4'-(trifluoromethyl)-(1,1'-biphenyl)-4-yl)-1H-pyrazol-3-yl)propanamide results in decreased expression of protein:
- EGFR, ERBB2, YBX1 (PMID 21823616)

N-methyl-3-(1-(4-(piperazin-1-yl)phenyl)-5-(4'-(trifluoromethyl)-(1,1'-biphenyl)-4-yl)-1H-pyrazol-3-yl)propanamide results in increased cleavage of protein:
- PARP1 (PMID 21823616)

N-methyl-3-(1-(4-(piperazin-1-yl)phenyl)-5-(4'-(trifluoromethyl)-(1,1'-biphenyl)-4-yl)-1H-pyrazol-3-yl)propanamide results in decreased activity of protein:
- RPS6KB1 (PMID 21823616)

Interactions in context:
- ILK protein inhibits the reaction [N-methyl-3-(1-(4-(piperazin-1-yl)phenyl)-5-(4'-(trifluoromethyl)-(1,1'-biphenyl)-4-yl)-1H-pyrazol-3-yl)propanamide results in decreased phosphorylation of AKT1 protein] (PMID 21823616)
- ILK protein inhibits the reaction [N-methyl-3-(1-(4-(piperazin-1-yl)phenyl)-5-(4'-(trifluoromethyl)-(1,1'-biphenyl)-4-yl)-1H-pyrazol-3-yl)propanamide results in decreased expression of EGFR mRNA] (PMID 21823616)
- ILK protein inhibits the reaction [N-methyl-3-(1-(4-(piperazin-1-yl)phenyl)-5-(4'-(trifluoromethyl)-(1,1'-biphenyl)-4-yl)-1H-pyrazol-3-yl)propanamide results in decreased expression of EGFR protein] (PMID 21823616)
- ILK protein inhibits the reaction [N-methyl-3-(1-(4-(piperazin-1-yl)phenyl)-5-(4'-(trifluoromethyl)-(1,1'-biphenyl)-4-yl)-1H-pyrazol-3-yl)propanamide results in decreased expression of ERBB2 mRNA] (PMID 21823616)
- ILK protein inhibits the reaction [N-methyl-3-(1-(4-(piperazin-1-yl)phenyl)-5-(4'-(trifluoromethyl)-(1,1'-biphenyl)-4-yl)-1H-pyrazol-3-yl)propanamide results in decreased expression of ERBB2 protein] (PMID 21823616)
- ILK protein inhibits the reaction [N-methyl-3-(1-(4-(piperazin-1-yl)phenyl)-5-(4'-(trifluoromethyl)-(1,1'-biphenyl)-4-yl)-1H-pyrazol-3-yl)propanamide results in decreased phosphorylation of GSK3B protein] (PMID 21823616)
- ILK protein inhibits the reaction [N-methyl-3-(1-(4-(piperazin-1-yl)phenyl)-5-(4'-(trifluoromethyl)-(1,1'-biphenyl)-4-yl)-1H-pyrazol-3-yl)propanamide results in decreased expression of YBX1 mRNA] (PMID 21823616)
- ILK protein inhibits the reaction [N-methyl-3-(1-(4-(piperazin-1-yl)phenyl)-5-(4'-(trifluoromethyl)-(1,1'-biphenyl)-4-yl)-1H-pyrazol-3-yl)propanamide results in decreased expression of YBX1 protein] (PMID 21823616)

Effects on cell and tissue processes:
- N-methyl-3-(1-(4-(piperazin-1-yl)phenyl)-5-(4'-(trifluoromethyl)-(1,1'-biphenyl)-4-yl)-1H-pyrazol-3-yl)propanamide results in increased apoptotic process, in Prostate, Cell Line, Tumor (PMID 21823616)
- ILK protein inhibits the reaction [N-methyl-3-(1-(4-(piperazin-1-yl)phenyl)-5-(4'-(trifluoromethyl)-(1,1'-biphenyl)-4-yl)-1H-pyrazol-3-yl)propanamide results in increased autophagy], in Prostate, Cell Line, Tumor (PMID 21823616)
- N-methyl-3-(1-(4-(piperazin-1-yl)phenyl)-5-(4'-(trifluoromethyl)-(1,1'-biphenyl)-4-yl)-1H-pyrazol-3-yl)propanamide results in increased autophagy, in Prostate, Cell Line, Tumor (PMID 21823616)
- ATG5 mutant form inhibits the reaction [N-methyl-3-(1-(4-(piperazin-1-yl)phenyl)-5-(4'-(trifluoromethyl)-(1,1'-biphenyl)-4-yl)-1H-pyrazol-3-yl)propanamide results in decreased cell population proliferation], in Prostate, Cell Line, Tumor (PMID 21823616)
- ILK protein inhibits the reaction [N-methyl-3-(1-(4-(piperazin-1-yl)phenyl)-5-(4'-(trifluoromethyl)-(1,1'-biphenyl)-4-yl)-1H-pyrazol-3-yl)propanamide results in decreased cell population proliferation], in Prostate, Cell Line, Tumor (PMID 21823616)
- N-methyl-3-(1-(4-(piperazin-1-yl)phenyl)-5-(4'-(trifluoromethyl)-(1,1'-biphenyl)-4-yl)-1H-pyrazol-3-yl)propanamide results in decreased cell population proliferation, in Prostate, Cell Line, Tumor (PMID 21823616)
- N-methyl-3-(1-(4-(piperazin-1-yl)phenyl)-5-(4'-(trifluoromethyl)-(1,1'-biphenyl)-4-yl)-1H-pyrazol-3-yl)propanamide results in decreased cell population proliferation, in Breast, Cell Line, Tumor (PMID 21823616)
- N-methyl-3-(1-(4-(piperazin-1-yl)phenyl)-5-(4'-(trifluoromethyl)-(1,1'-biphenyl)-4-yl)-1H-pyrazol-3-yl)propanamide results in decreased cell population proliferation, in MCF-7 Cells (PMID 21823616)
- N-methyl-3-(1-(4-(piperazin-1-yl)phenyl)-5-(4'-(trifluoromethyl)-(1,1'-biphenyl)-4-yl)-1H-pyrazol-3-yl)propanamide inhibits the reaction [Cadmium Chloride results in increased positive regulation of canonical Wnt signaling pathway], in Mammary Glands, Human, Cell Line, Tumor (PMID 28527916)
- N-methyl-3-(1-(4-(piperazin-1-yl)phenyl)-5-(4'-(trifluoromethyl)-(1,1'-biphenyl)-4-yl)-1H-pyrazol-3-yl)propanamide inhibits the reaction [[Cadmium Chloride results in increased positive regulation of canonical Wnt signaling pathway] which results in increased positive regulation of DNA-binding transcription factor activity], in Mammary Glands, Human, Cell Line, Tumor (PMID 28527916)
- N-methyl-3-(1-(4-(piperazin-1-yl)phenyl)-5-(4'-(trifluoromethyl)-(1,1'-biphenyl)-4-yl)-1H-pyrazol-3-yl)propanamide inhibits the reaction [Cadmium Chloride results in increased positive regulation of cell-matrix adhesion], in Mammary Glands, Human, Cell Line, Tumor (PMID 28527916)
